Supplementation of n-3-PUFAs also led to a significant decrease in the mRNA expression of genes of the steroid biosynthetic pathway
The Ameliorating Effects of n-3 Polyunsaturated Fatty Acids on Liver Steatosis Induced by a High-Fat Methionine Choline-Deficient Diet in Mice. Václav Šmíd, et al. Int J Mol Sci. 2023 Dec;24(24). PMC10743075, F11

Supplementation of n-3-PUFAs also led to a significant decrease in the mRNA expression of genes of the steroid biosynthetic pathway. KEGG pathway map of steroid biosynthesis. mRNA expression of squalene monooxygenase [EC:1.14.14.17], sterol-4α-carboxylate 3-dehydrogenase [EC:1.1.1.170], delta24-sterol reductase [EC:1.3.1.72], and 7-dehydrocholesterol reductase [EC:1.3.1.21] was significantly decreased by n-3-PUFA administration; MP vs. M. M—MCD; MP—MCD + n-3-PUFA. © Kanehisa Laboratories
